Organism: Escherichia coli K-12 MG1655
EC: 7.1.1.-
General function: Involved in oxidoreductase activity
Specific function: NDH-1 shuttles electrons from NADH, via FMN and iron- sulfur (Fe-S) centers, to quinones in the respiratory chain. The immediate electron acceptor for the enzyme in this species is believed to be ubiquinone. Couples the redox reaction to proton translocation (for every two electrons transferred, four hydrogen ions are translocated across the cytoplasmic membrane), and thus conserves the redox energy in a proton gradient

Reactions:
Ubiquinol-8 + Acceptor <=> Ubiquinone-1 + Reduced acceptor
a menaquinone + 4 Hydrogen ion + NADH => a menaquinol + NAD
4 Hydrogen ion + Menaquinone 8 + NADH => Menaquinol 8 + NAD + 3 Hydrogen ion
NADH + Ubiquinone-1 <=> NAD + Ubiquinol-8

Metabolites:
2-Demethylmenaquinol 8; 2-Demethylmenaquinone 8; Hydrogen ion; Hydroquinone; Menaquinol 8; NAD; NADH; Quinone; Ubiquinol-1; Ubiquinol-8; Ubiquinone-1; Ubiquinone-8

Gene Ontology:
Function: binding; catalytic activity; NAD or NADH binding; nucleotide binding; oxidoreductase activity
Process: metabolic process; oxidation reduction

References:
PMID 9278503, PMID 16738553, PMID 7607227, PMID 8157582, PMID 7690854, PMID 9205837

Protein: NADH-quinone oxidoreductase subunit E (nuoE, b2285, UniProt P0AFD1); also called NADH dehydrogenase I subunit E, NDH-1 subunit E, NUO5